One subsystem of Haiman2020 - Full Kinase Regulatory Model of Erythrocyte Glycolysis (BioModels MODEL2012150001), a genome-scale metabolic model of an unnamed organism: 4 reactions.

1. pyk_R0-fdp binding
   D-Fructose 1,6-bisphosphate + PYK (pyk_R0_c) ⇌ PYK-fdp complex (pyk_R1_c)  (cytosol)

2. pyk_R1-fdp binding
   D-Fructose 1,6-bisphosphate + PYK-fdp complex (pyk_R1_c) ⇌ PYK-fdp complex (pyk_R2_c)  (cytosol)

3. pyk_R2-fdp binding
   D-Fructose 1,6-bisphosphate + PYK-fdp complex (pyk_R2_c) ⇌ PYK-fdp complex (pyk_R3_c)  (cytosol)

4. pyk_R3-fdp binding
   D-Fructose 1,6-bisphosphate + PYK-fdp complex (pyk_R3_c) ⇌ PYK-fdp complex (pyk_R4_c)  (cytosol)

Subsystem: PYK fdp c activation